MNXR104379: Shikimate kinase

Reaction: 3-phosphoshikimate + H(+) + ADP = ATP + shikimate
Mass and charge balanced.
EC numbers: 2.7.1.71 (shikimate kinase)

The same reaction in each source database:
- BiGG SHKK (Shikimate kinase): ADP C10H12N5O10P2 + H+ + Shikimate 5-phosphate = ATP C10H12N5O13P3 + Shikimate
- BiGG SHKK_1 (Shikimate kinase): ADP C10H12N5O10P2 + Shikimate 5-phosphate = ATP C10H12N5O13P3 + Shikimate
- BiGG SKK (Shikimate kinase): ADP C10H12N5O10P2 + H+ + Shikimate 5-phosphate = ATP C10H12N5O13P3 + Shikimate
- KEGG R02412 (ATP:shikimate 3-phosphotransferase): ATP + Shikimate <=> ADP + Shikimate 3-phosphate
- MetaCyc SHIKIMATE-KINASE-RXN: shikimate + ATP => H+ + shikimate 3-phosphate + ADP
- Rhea 13121: shikimate + ATP = 3-phosphoshikimate + ADP + H(+)
- SABIO-RK 2350: ATP + Shikimate = ADP + Shikimate 3-phosphate
- ModelSEED rxn01739 (ATP:shikimate 3-phosphotransferase; R02412; Shikimate kinase; shikimate kinase; shikimate kinase (phosphorylating); shikimate kinase II; shikimate-kinase; shikimatekinase): ATP + Shikimate = ADP + H+ + 3-phosphoshikimate
- ModelSEED rxn32794 (SHIKIMATE-KINASE-RXN.d; ATP:shikimate 3-phosphotransferase; Shikimate kinase; shikimate kinase; shikimate kinase (phosphorylating); shikimate kinase II; shikimate-kinase; shikimatekinase): ATP + Shikimate = ADP + H+ + 3-phosphoshikimate
- ModelSEED rxn38708 (SHIKIMATE-KINASE-RXN.e; ATP:shikimate 3-phosphotransferase; Shikimate kinase; shikimate kinase; shikimate kinase (phosphorylating); shikimate kinase II; shikimate-kinase; shikimatekinase): ATP + Shikimate = ADP + H+ + 3-phosphoshikimate
- ModelSEED rxn38709 (SHIKIMATE-KINASE-RXN.n; ATP:shikimate 3-phosphotransferase; Shikimate kinase; shikimate kinase; shikimate kinase (phosphorylating); shikimate kinase II; shikimate-kinase; shikimatekinase): ATP + Shikimate = ADP + H+ + 3-phosphoshikimate
- ModelSEED rxn38710 (SHIKIMATE-KINASE-RXN.w; ATP:shikimate 3-phosphotransferase; Shikimate kinase; shikimate kinase; shikimate kinase (phosphorylating); shikimate kinase II; shikimate-kinase; shikimatekinase): ATP + Shikimate = ADP + H+ + 3-phosphoshikimate
- VMH SHKK: ATP + Shikimate => h + ADP + Shikimate 5-phosphate
